Pathway figure: Diagrammatic representation of the extrinsic and intrinsic apoptotic pathways
Paper: Dysregulation of the intrinsic apoptotic pathway mediates megakaryocytic hyperplasia in myeloproliferative neoplasms. Jacques A J Malherbe, et al. J Clin Pathol. 2016 Nov;69(11):1017-1024. PMC5136711, Figure 1
Candidate Homo sapiens genes, from OCR of the figure and alias matching: FAS, DIABLO, BAX, CASP9, CASP3, FADD

Caption: Diagrammatic representation of the extrinsic and intrinsic apoptotic pathways. The extrinsic (receptor-mediated) apoptotic pathway commences following FasL binding the Fas death receptor. The union forms a death complex that is capable of recruiting FADD and procaspase-8 to form the DISC. The DISC recruits procaspase-8 proteins that undergo reciprocal cross-proteolysis and proximity-induced dimerisation to form an active caspase-8 that targets procaspase-3. The intrinsic (mitochondrial-mediated) apoptotic pathway relies on the insertion of homo-oligomerised pro-death Bcl-2-family proteins (Bak and Bax) into the outer mitochondrial membrane. The release of cytochrome-c subsequently ensues and acts to recruit procaspase-9 and Apaf-1 to form the heptameric apoptosome. The apoptosome recruits procaspase-9 molecules, which reciprocally cleave one another to form an active caspase-9 that targets procaspase-3. Both caspase-8 and caspase-9 then cleave procaspase-3 to form the executioner caspase-3, which brings about coordinated cell death. Survivin aims to inhibit caspase-9 activation while simultaneously competing with the inhibitory action of cytosolic p53 and Diablo. Nuclear p53 also activates the transcription of pro-death molecules required in both apoptotic cascades. Apaf-1, apoptotic protease activating factor-1; Bak, Bcl-2 homologous antagonist/killer; Bax, Bcl-2-associated X protein; Casp-3, caspase-3; Casp-8, caspase-8; Casp-9, caspase-9; Cyt-c, cytochrome-c; DISC, death-inducing signalling complex; FADD, Fas-associated protein with death domain; Fas, Fas death receptor; FasL, Fas receptor ligand; Procasp-3, procaspase-3; Procasp-8, procaspase-8; Procasp-9, procaspase-9.
